MNXR182756: TrnRxn_cpd30651

Reaction: Tryptone (MNXM722301) [side 1] = Tryptone (MNXM722301) [side 2]
Mass and charge balanced. Transport between compartments.
Compounds:
- Tryptone (MNXM722301; seedM:cpd30651)

The same reaction in each source database:
- ModelSEED rxn39149 (TrnRxn_cpd30651): Tryptone [inside] = Tryptone [outside]
